thallium chloride
Chelon saliens, Comparative Toxicogenomics Database, MeSH C027549

Thallium chloride results in decreased activity of protein:
- POR (PMID 17994580)

Interactions in context:
- Edetic Acid inhibits the reaction [thallium chloride results in decreased activity of POR protein] (PMID 17994580)
